Caption: Scheme showing the interaction between glycolysis and PPP.
Paper: The Pentose Phosphate Pathway Dynamics in Cancer and Its Dependency on Intracellular pH. Khalid O. Alfarouk, et al. Metabolites. 2020 Jul;10(7):285. PMC7407102, F1
Pathway figure: Scheme showing the interaction between glycolysis and PPP
